Curated chemical-gene interactions, Comparative Toxicogenomics Database
Organism: Mus musculus

Interactions in context:
- [Aminophylline co-treated with the compound] promotes the reaction [Benzo(a)pyrene results in increased expression of CAT protein] (PMID 30776357)

Effects on cell and tissue processes:
- [Aminophylline co-treated with the compound co-treated with Benzo(a)pyrene] results in increased apoptotic process, in Lung (PMID 30776357)
- [Aminophylline co-treated with the compound] promotes the reaction [Benzo(a)pyrene results in increased cellular response to DNA damage stimulus], in Lung (PMID 30776357)
- [Aminophylline co-treated with the compound] promotes the reaction [Benzo(a)pyrene results in increased lipid catabolic process], in Lung (PMID 30776357)
- [Aminophylline co-treated with the compound] promotes the reaction [Benzo(a)pyrene results in increased protein oxidation], in Lung (PMID 30776357)

Compound: Photosensitizing Agents (MeSH D017319)
